semaphorin 7
KEGG ortholog K06529
Symbol: SEMA7, CD108

[Pathways]
- Axon guidance (map04360)

[Diseases]
- Progressive familial intrahepatic cholestasis (H00624)

[Functional classification]
- KEGG Orthology (KO) > Brite Hierarchies > Protein families: signaling and cellular processes > CD molecules
- CD molecules > Proteins

[Genes in model organisms]
- Homo sapiens (human): SEMA7A
- Mus musculus (house mouse): Sema7a
- Rattus norvegicus (rat): Sema7a
- Danio rerio (zebrafish): 100537452, sema7a, si:ch211-113g11.6

[References]
- Lange C et al. New eukaryotic semaphorins with close homology to semaphorins of DNA viruses. Genomics 51:340-50 (1998) PMID:9721204
- Suzuki K et al. Semaphorin 7A initiates T-cell-mediated inflammatory responses through alpha1beta1 integrin. Nature 446:680-4 (2007) doi:10.1038/nature05652
